Equation: a 1,2-diacyl-sn-glycero-3-phospho-(1D-myo-inositol) + GDP-alpha-D-mannose = a 1,2-diacyl-sn-glycero-3-phospho-[alpha-D-mannopyranosyl-(1<->6)-D-myo-inositol] + GDP + H(+)
Left side:
- a 1,2-diacyl-sn-glycero-3-phospho-(1D-myo-inositol) [1-phosphatidyl-1D-myo-inositol(1−)]: CHEBI:57880; formula C11H16O13PR2, charge -1; SMILES *C(=O)OC[C@H](COP(=O)([O-])O[C@@H]1[C@H](O)[C@H](O)[C@@H](O)[C@H](O)[C@H]1O)OC(*)=O
- GDP-alpha-D-mannose [GDP-α-D-mannose(2−)]: CHEBI:57527; formula C16H23N5O16P2, charge -2; SMILES Nc1nc2c(ncn2[C@@H]2O[C@H](COP(=O)([O-])OP(=O)([O-])O[C@H]3O[C@H](CO)[C@@H](O)[C@H](O)[C@@H]3O)[C@@H](O)[C@H]2O)c(=O)[nH]1
Right side:
- a 1,2-diacyl-sn-glycero-3-phospho-[alpha-D-mannopyranosyl-(1<->6)-D-myo-inositol] [2-O-(α-D-mannopyranosyl)-1-phosphatidyl-1D-myo-inositol(1−)]: CHEBI:87673; formula C17H26O18PR2, charge -1; SMILES *C(=O)OC[C@H](COP(=O)([O-])O[C@H]1[C@H](O)[C@@H](O)[C@H](O)[C@@H](O)[C@H]1O[C@H]1O[C@H](CO)[C@@H](O)[C@H](O)[C@@H]1O)OC(*)=O
- GDP [GDP(3−)]: CHEBI:58189; formula C10H12N5O11P2, charge -3; SMILES Nc1nc2c(ncn2[C@@H]2O[C@H](COP(=O)([O-])OP(=O)([O-])[O-])[C@@H](O)[C@H]2O)c(=O)[nH]1
- H(+) [hydron]: CHEBI:15378; formula H, charge 1; SMILES [H+]
Reaction SMILES (left to right): *C(=O)OC[C@H](COP(=O)([O-])O[C@@H]1[C@H](O)[C@H](O)[C@@H](O)[C@H](O)[C@H]1O)OC(*)=O.NC1=NC2=C(N=CN2[C@@H]2O[C@H](COP(=O)([O-])OP(=O)([O-])O[C@H]3O[C@H](CO)[C@@H](O)[C@H](O)[C@@H]3O)[C@@H](O)[C@H]2O)C(=O)N1>>*C(=O)OC[C@H](COP(=O)([O-])O[C@H]1[C@H](O)[C@@H](O)[C@H](O)[C@@H](O)[C@H]1O[C@H]1O[C@H](CO)[C@@H](O)[C@H](O)[C@@H]1O)OC(*)=O.NC1=NC2=C(N=CN2[C@@H]2O[C@H](COP(=O)([O-])OP(=O)([O-])[O-])[C@@H](O)[C@H]2O)C(=O)N1.[H+]
Status: approved, chemically balanced.

Enzymes curated in Swiss-Prot (6 proteins, 6 organisms):
- Mycobacterium tuberculosis (strain ATCC 25618 / H37Rv): pimA (P9WMZ5; experimental; PMID:15939292)
- Mycolicibacterium smegmatis (strain ATCC 700084 / mc(2)155) (Mycobacterium smegmatis): pimA (A0QWG6; experimental; PMID:12068013, PMID:19638342)
- Mycobacterium bovis (strain ATCC BAA-935 / AF2122/97): pimA (Q7TY88; by similarity)
- Mycobacterium leprae (strain TN): pimA (O07147; by similarity)
- Mycobacterium tuberculosis (strain CDC 1551 / Oshkosh): pimA (P9WMZ4; by similarity)
- Propionibacterium freudenreichii subsp. shermanii (strain ATCC 9614 / DSM 4902 / CIP 103027 / NCIMB 8099 / CIRM-BIA1): pimA (D7GDZ9; curator inference; PMID:4295288)

Literature: PMID:25402770, PMID:15939292, PMID:12068013

Enzyme classification: EC 2.4.1.345, phosphatidyl-myo-inositol alpha-mannosyltransferase
Gene Ontology function: GO:0043750 phosphatidylinositol alpha-mannosyltransferase activity
Cross-references: MetaCyc 2.4.1.57-RXN
Rhea entry RHEA:47368.
